A compound

[Properties]
Formula: C20H32
Exact mass: 272.2504
Mol weight: 272.47

[Reactions]
Copalyl diphosphate <=> this compound + Diphosphate (R06299, EC 4.2.3.147)

[Pathways]
Diterpenoid biosynthesis (map00904)
Biosynthesis of secondary metabolites (map01110)

[Classification]
Lipids > PR  Prenol lipids > PR01 Isoprenoids > PR0104 C20 isoprenoids (diterpenes) > PR010408 Pimarane diterpenoids
Phytochemical compounds > Terpenoids > Diterpenoids (C20) > Pimaranes

Name of this compound: Pimaradiene
KEGG compound C06086
Also called: Pimara-8(14),15-diene

[Cross-references]
PubChem: 8352
ChEBI: 8210
KNApSAcK: C00048512
J-GLOBAL: J440.693A
